Organism: Homo sapiens

Regulation collected from pathway and interaction resources:
1. MYC (Myc proto-oncogene protein) activates [this gene product] [SPIKE; PMID 17093053]
2. Signalling regulators without a cited paper, each acts on [this gene product]: ATM [SPIKE]
3. AR (Androgen receptor) induces transcription of [this gene product] [DoRothEA-A, HOCOMOCO, HTRIdb, TFactS, DoRothEA confidence A; PMID 11867260, 20610535]
4. FOXP3 (Forkhead box protein P3) regulates transcription of [this gene product] [HTRIdb; PMID 20554955]
5. hsa-miR-1-3p targets the mRNA of [this gene product] [miRecords; PMID 15685193]
6. Binding partners, no direction known: NKRF [HINT, HuRI, IntAct; PMID 29021621, 32179686, 32296183]; RBM10 [HINT, IntAct, Lit-BM-17; PMID 29021621, 22365833]; RBM10 [HINT, IntAct, Lit-BM-17; PMID 29021621, 22365833]; RBM17 [HINT, HuRI, IntAct, Lit-BM-17; PMID 29021621, 35271311, 22365833, 25416956, 32296183]; RBM5 [HINT, IntAct, Lit-BM-17; PMID 22569250, 24304693, 22365833]; SUGP1 [HINT, Lit-BM-17; PMID 36459648, 22365833]; TFIP11 [BioGRID, HINT; PMID 27798625, 24304693, 29021621]; WBP4 [HINT, SPIKE; PMID 16055720, 28838205]; YWHAB [HPRD, SPIKE; PMID 15324660]; YWHAG [HPRD, SPIKE; PMID 15324660]; ZGPAT [HINT, HuRI, IntAct; PMID 19644445, 26871637, 28878014, 25416956, 32296183]

Intercellular roles and location: intracellular

Target: DHX15
Identifier: O43143
Protein name: ATP-dependent RNA helicase DHX15